Reaction: [Reduced NADPH---hemoprotein reductase] (MNXM728239) + O2 (MNXM735438) + 3'-hydroxyflavanone (MNXM736021) = [Oxidized NADPH---hemoprotein reductase] (MNXM729103) + 3',5'-Dihydroxyflavanone (MNXM729583) + H2O (WATER)
Not balanced or not checked.
Compounds:
- [Reduced NADPH---hemoprotein reductase] (MNXM728239; keggC:C03024)
- O2 (MNXM735438; chebi:15379), O2, charge 0, SMILES O=O
- 3'-hydroxyflavanone (MNXM736021; chebi:48022), C15H12O3, charge 0, SMILES O=C1CC(C2=CC=CC(O)=C2)OC2=CC=CC=C12
- [Oxidized NADPH---hemoprotein reductase] (MNXM729103; keggC:C03161)
- 3',5'-Dihydroxyflavanone (MNXM729583; keggC:C15609), C15H12O4, charge 0, SMILES O=C1CC(C2=CC(O)=CC(O)=C2)OC2=C1C=CC=C2
- H2O (WATER; mnx:WATER), H2O, charge 0, SMILES [H]O[H]

The same reaction in each source database:
- KEGG: 3'-Hydroxyflavanone + [Reduced NADPH---hemoprotein reductase] + Oxygen <=> 3',5'-Dihydroxyflavanone + [Oxidized NADPH---hemoprotein reductase] + H2O

Names: 3'-hydroxyflavanone,[reduced NADPH---hemoprotein reductase]:oxygen oxidoreductase (5'-hydroxylating); flavonoid 3',5'-hydroxylase
EC numbers: 1.14.14.81 (flavonoid 3',5'-hydroxylase)
Source identifiers: KEGG R07370
MetaNetX MNXR149892
